Glycolysis in Petunia hybrida (Petunia)

Class: Carbohydrate degradation

Sub-pathway: D-glyceraldehyde 3-phosphate from glycerone phosphate
Step 1 of 1: Triosephosphate isomerase, cytosolic, gene TPIP1, UniProt P48495, EC 5.3.1.1
  D-glyceraldehyde 3-phosphate = dihydroxyacetone phosphate [RHEA:18585]
  Location: Cytoplasm

Sub-pathway: pyruvate from D-glyceraldehyde 3-phosphate
Step 1 of 5: Glyceraldehyde-3-phosphate dehydrogenase, cytosolic, gene GAPC, UniProt P26520, EC 1.2.1.12
  D-glyceraldehyde 3-phosphate + phosphate + NAD(+) = (2R)-3-phospho-glyceroyl phosphate + NADH + H(+) [RHEA:10300]
  Location: Cytoplasm
